DDMS (cpd04042) in ModelSEED biochemistry

formula C14H11Cl3, charge 0, mass 284.0; SMILES ClCC(c1ccc(Cl)cc1)c1ccc(Cl)cc1; InChIKey CHBOSHOWERDCMH-UHFFFAOYSA-N

Synonyms: 1-Chloro-2,2-bis(4'-chlorophenyl)ethane

KEGG C06638

Formed in:
- 2 H+ + DDMU + AH2 <=> DDMS + A (rxn06891)
- 2 H+ + DDMU + 2 e- <=> DDMS (rxn06911, EC 1.3.-.-)
Consumed in:
- DDMS <=> H+ + Cl- + DDNU (rxn03686, EC 4.5.1.-)
- H2O + DDMS <=> H+ + Cl- + DDOH (rxn03774)